Oma1 (MGI:MGI:1914263)
GO-CAM causal activity model. Organism: Mus musculus.

Annotated activities:
- Oma1 acts causally upstream of or within mitochondrial protein processing [PMID 20038678]
- Oma1 acts causally upstream of or within cristae formation (occurs in fibroblast) [PMID 20038678]
- Oma1 acts causally upstream of or within mitochondrion organization (occurs in fibroblast) [PMID 20038678]
Other statements:
- Oma1 (located in mitochondrion (part of fibroblast)) [PMID 20038678]
- Oma1 (located in mitochondrion) [PMID 18614015]